One subsystem of iEcSMS35_1347, a genome-scale metabolic model of Escherichia coli SMS-3-5: 46 reactions and 24 genes.

1. 1,4-alpha-D-glucan transport via diffusion (extracellular to periplasm) irreversible, EC 2.4.1.161
   1,4-alpha-D-glucan [extracellular space] -> 1,4-alpha-D-glucan [periplasm]
   Genes: malB

2. N-acetylneuraminate transport via diffusion (extracellular to periplasm)
   N-Acetylneuraminate [extracellular space] <-> N-Acetylneuraminate [periplasm]
   Genes: nanC or ompF or ompC

3. Adenosine transport via diffusion (extracellular to periplasm)
   Adenosine [extracellular space] <-> Adenosine [periplasm]
   Genes: tsx1

4. Adenosylcobalimin transport via ton system (extermal)
   Adenosylcobalamin [extracellular space] + H+ [periplasm] -> Adenosylcobalamin [periplasm] + H+ [cytosol]
   Genes: btuB and (tonB and exbD and exbB)

5. Aerobactin secretion (to extracellular)
   Aerobactin minus Fe3 [periplasm] + H+ [periplasm] -> Aerobactin minus Fe3 [extracellular space] + H+ [cytosol]

6. Aerobactin transport via ton system (extracellular)
   Aerobactin [extracellular space] + H+ [periplasm] -> Aerobactin [periplasm] + H+ [cytosol]

7. Cobinamide transport via ton system (extermal)
   Cobinamide [extracellular space] + H+ [periplasm] -> Cobinamide [periplasm] + H+ [cytosol]
   Genes: btuB and (tonB and exbD and exbB)

8. Cob(1)alamin transport via ton system (extermal)
   Cob(I)alamin [extracellular space] + H+ [periplasm] -> Cob(I)alamin [periplasm] + H+ [cytosol]
   Genes: btuB and (tonB and exbD and exbB)

9. Chloramphenicol transport via TolC system
   Chloramphenicol [periplasm] + H+ [periplasm] -> Chloramphenicol [extracellular space] + H+ [cytosol]
   Genes: acrA and acrD and tolC

10. Coprogen transport via ton system (extracellular)
   Coprogen [extracellular space] + H+ [periplasm] -> Coprogen [periplasm] + H+ [cytosol]
   Genes: fhuE and (tonB and exbD and exbB)

11. Copper transport out via proton antiport
   Cu+ [cytosol] + H+ [extracellular space] -> Cu+ [extracellular space] + H+ [cytosol]
   Genes: cusC and cusF and cusB and cusA

12. Deoxyadenosine transport via diffusion (extracellular to periplasm)
   Deoxyadenosine [extracellular space] <-> Deoxyadenosine [periplasm]
   Genes: tsx1

13. Deoxycytidine transport via diffusion (extracellular to periplasm)
   Deoxycytidine [extracellular space] <-> Deoxycytidine [periplasm]
   Genes: tsx1

14. Fatty acid (dodecanoate) transport via facilitated irreversible diffusion (extracellular to periplasm)
   Dodecanoate (n-C12:0) [extracellular space] -> Dodecanoate (n-C12:0) [periplasm]
   Genes: EcSMS35_2503

15. Doxorubicin transport via TolC system
   Doxorubicin [periplasm] + H+ [periplasm] -> Doxorubicin [extracellular space] + H+ [cytosol]
   Genes: acrA and acrD and tolC

16. Deoxyuridine transport via diffusion (extracellular to periplasm)
   Deoxyuridine [extracellular space] <-> Deoxyuridine [periplasm]
   Genes: tsx1

17. Fe(III)hydroxamine transport via ton system (extracellular)
   Fe(III)hydroxamate [extracellular space] + H+ [periplasm] -> Fe(III)hydroxamate [periplasm] + H+ [cytosol]
   Genes: fhuA and (tonB and exbD and exbB)

18. Ferric 2,3-dihydroxybenzoylserine transport via ton system (extracellular)
   Ferric 2,3-dihydroxybenzoylserine [extracellular space] + H+ [periplasm] -> Ferric 2,3-dihydroxybenzoylserine [periplasm] + H+ [cytosol]
   Genes: (fiu and (tonB and exbD and exbB)) or (cirA and (tonB and exbD and exbB))

19. Ferrichrome transport via ton system (extracellular)
   Ferrichrome [extracellular space] + H+ [periplasm] -> Ferrichrome [periplasm] + H+ [cytosol]
   Genes: fhuA and (tonB and exbD and exbB)

20. Fe-enterobactin transport via ton system (extracellular)
   Fe-enterobactin [extracellular space] + H+ [periplasm] -> Fe-enterobactin [periplasm] + H+ [cytosol]
   Genes: fepA and (tonB and exbD and exbB)

21. Ferroxamine transport via ton system (extracellular)
   Generic ferrioxamine-Fe-III [extracellular space] + H+ [periplasm] -> Generic ferrioxamine-Fe-III [periplasm] + H+ [cytosol]
   Genes: fhuA and (tonB and exbD and exbB)

22. Fusidic acid transport via TolC system
   Fusidic acid [periplasm] + H+ [periplasm] -> Fusidic acid [extracellular space] + H+ [cytosol]
   Genes: acrA and acrD and tolC

23. Glucose transport via diffusion (extracellular to periplasm)
   D-Glucose [extracellular space] -> D-Glucose [periplasm]
   Genes: malB

24. Guanine transport via diffusion (extracellular to periplasm)
   Guanine [extracellular space] <-> Guanine [periplasm]
   Genes: tsx1

25. Hexadecanoate transport via facilitated irreversible diffusion (extracellular to periplasm)
   Hexadecanoate (n-C16:0) [extracellular space] -> Hexadecanoate (n-C16:0) [periplasm]
   Genes: EcSMS35_2503

26. Hexadecenoate transport via facilitated irreversible diffusion (extracellular to periplasm)
   Hexadecenoate (n-C16:1) [extracellular space] -> Hexadecenoate (n-C16:1) [periplasm]
   Genes: EcSMS35_2503

27. Inosine transport via diffusion (extracellular to periplasm)
   Inosine [extracellular space] <-> Inosine [periplasm]
   Genes: tsx1

28. Maltohexaose transport via diffusion (extracellular to periplasm) irreversible
   Maltohexaose [extracellular space] -> Maltohexaose [periplasm]
   Genes: malB

29. MaltopentaoseMaltotriose transport via diffusion (extracellular to periplasm) irreversible
   Maltopentaose [extracellular space] -> Maltopentaose [periplasm]
   Genes: malB

30. Maltotriose transport via diffusion (extracellular to periplasm) irreversible
   Maltotriose [extracellular space] -> Maltotriose [periplasm]
   Genes: malB

31. MaltotetraoseMaltotriose transport via diffusion (extracellular to periplasm) irreversible
   Maltotetraose [extracellular space] -> Maltotetraose [periplasm]
   Genes: malB

32. MaltoseMaltotriose transport via diffusion (extracellular to periplasm) irreversible
   Maltose [extracellular space] -> Maltose [periplasm]
   Genes: malB

33. Minocycline transport via TolC system
   H+ [periplasm] + Minocycline [periplasm] -> H+ [cytosol] + Minocycline [extracellular space]
   Genes: acrA and acrD and tolC

34. Myo-inositol phosphate transport via diffusion (extracellular to periplasm)
   Myo-Inositol hexakisphosphate [extracellular space] -> Myo-Inositol hexakisphosphate [periplasm]

35. Octadecanoate transport via facilitated irreversible diffusion (extracellular to periplasm)
   Octadecanoate (n-C18:0) [extracellular space] -> Octadecanoate (n-C18:0) [periplasm]
   Genes: EcSMS35_2503

36. Octadecenoate (n-C18:1) transport via facilitated irreversible diffusion (extracellular to periplasm)
   Octadecenoate (n-C18:1) [extracellular space] -> Octadecenoate (n-C18:1) [periplasm]
   Genes: EcSMS35_2503

37. Tetradecanoate transport via facilitated irreversible diffusion (extracellular to periplasm)
   Tetradecanoate (n-C14:0) [extracellular space] -> Tetradecanoate (n-C14:0) [periplasm]
   Genes: EcSMS35_2503

38. Tetradecenoate transport via facilitated irreversible diffusion (extracellular to periplasm)
   Tetradecenoate (n-C14:1) [extracellular space] -> Tetradecenoate (n-C14:1) [periplasm]
   Genes: EcSMS35_2503

39. Tetracycline transport via TolC system
   H+ [periplasm] + Tetracycline [periplasm] -> H+ [cytosol] + Tetracycline [extracellular space]
   Genes: acrA and acrD and tolC

40. Protoheme transport irreversible out via diffusion (periplasm to extracellular)
   Protoheme [periplasm] -> Protoheme [extracellular space]

41. Uridine transport via diffusion (extracellular to periplasm)
   Uridine [extracellular space] <-> Uridine [periplasm]
   Genes: tsx1

42. 4-hydroxyphenylacetate transport via diffusion (extracellular to periplasm)
   4-Hydroxyphenylacetate [extracellular space] <-> 4-Hydroxyphenylacetate [periplasm]
   Genes: phoE or ompF or ompN or ompC

43. Novobiocin transport via diffusion (extracellular to periplasm)
   Novobiocin [extracellular space] <-> Novobiocin [periplasm]
   Genes: none (spontaneous)

44. Novobiocin transport via TolC system
   H+ [periplasm] + Novobiocin [periplasm] -> H+ [cytosol] + Novobiocin [extracellular space]
   Genes: acrA and acrD and tolC

45. Rifampin transport via diffusion (extracellular to periplasm)
   Rifampin [extracellular space] <-> Rifampin [periplasm]
   Genes: none (spontaneous)

46. Rifampin transport via TolC system
   H+ [periplasm] + Rifampin [periplasm] -> H+ [cytosol] + Rifampin [extracellular space]
   Genes: acrA and acrD and tolC

Genes: malB, nanC, ompF, ompC, tsx1, btuB, tonB, exbD, exbB, acrA, acrD, tolC, fhuE, cusC, cusF, cusB, cusA, EcSMS35_2503, fhuA, fiu, cirA, fepA, phoE, ompN

Subsystem: Transport, Outer Membrane